Relations of Homo sapiens MECR in PathBank, through Pathway Commons
Pathway Commons derived these pairs by rule from the database's reactions. Any PMIDs belong to those reactions, and may not test the pair.

MECR catalyses a step that follows the step catalysed by ACADL; ACADM [PMID 3597357, 12654921, 13295225, 18479707]; ACADS; ACADSB; ACADVL.
MECR catalyses a step that precedes the step catalysed by ACADL; ACADM; ACADS; ACADSB; ACADVL; GPAM.